Organism: Escherichia coli O45:K1 (strain S88 / ExPEC)

Member: Glycogen synthase, gene glgA (ECS88_3827), UniProt B7MDR4, EC 2.4.1.21
  [(1->4)-alpha-D-glucosyl](n) + ADP-alpha-D-glucose = [(1->4)-alpha-D-glucosyl](n+1) + ADP + H(+) [RHEA:18189]
  Evidence for the pathway: by sequence model
Member: Glucose-1-phosphate adenylyltransferase, gene glgC (ECS88_3828), UniProt B7MDR5, EC 2.7.7.27
  alpha-D-glucose 1-phosphate + ATP + H(+) = ADP-alpha-D-glucose + diphosphate [RHEA:12120]
  Regulation: Allosterically activated by fructose-1,6-bisphosphate (F16BP) and inhibited by AMP.
  Evidence for the pathway: by sequence model

Pathway: glycogen biosynthesis (glycan biosynthesis) in Escherichia coli O45:K1 (strain S88 / ExPEC).
